Organism: Homo sapiens

Ligands in cell-cell communication lists:
TNFSF11 (Tumor necrosis factor ligand superfamily member 11): listed by Baccin 2019 (via LIANA), CellCall (via LIANA), CellChatDB (via LIANA), CellChatDB v2, CellPhoneDB (via LIANA), CellPhoneDB v5, CellTalkDB, Cellinker (via LIANA), ConnectomeDB2025, EMBRACE (via LIANA), Guide to Pharmacology (via LIANA), HPMR (via LIANA), ICELLNET (via LIANA), ICELLNET v2, LIANA consensus, LRdb, NicheNet v1, NicheNet v2, OmniPath ligrecextra, Pavlicev 2017, Qiao 2014, Ramilowski 2015, connectomeDB2020, iTALK; RANKL signalling; secreted signaling; KEGG: hsa04060; Signaling by Tumor necrosis factor; ligand-receptor; Cytokine: TNF; plasma membrane; secreted ligand; literature supported; stimulation; PMID 11239407, 11581298, 9367155, 12897775, 15110169, 9520411, 23333834, 14741739, 20483727
ACE2 (Angiotensin-converting enzyme 2): listed by NicheNet v2
Chloride ion: listed by MetaLinksDB; metabolite binding; score 814
Glycerol: listed by MetaLinksDB; metabolite binding; score 795
MYEOV (Myeloma-overexpressed gene protein): listed by NicheNet v2
PDCD1LG2 (Programmed cell death 1 ligand 2): listed by NicheNet v2
Sodium: listed by MetaLinksDB; metabolite binding; score 795
Sulfate: listed by MetaLinksDB; metabolite binding; score 818
TNFRSF11B (Tumor necrosis factor receptor superfamily member 11B): listed by NicheNet v1; predicted

Receptor: TNFRSF11A
Protein name: Tumor necrosis factor receptor superfamily member 11A